# PAS_chr1-4_0526 regulon

Organism: Komagataella phaffii GS115
Source: YEASTRACT+
Targets: 1 genes: 0 with DNA binding evidence, 1 with expression evidence, 0 with both
Sign: positive means that the factor raises the gene's expression

RT-PCR WT vs TF deletion mutant (indirect evidence; PMID 33725138). Strain P. pastoris CBS7435. Condition: Glucose. Genes regulated, sign not stated (1):
PAS_chr4_0540

RT-PCR - wt vs TF overexpression (indirect evidence; PMID 33725138). Strain P. pastoris CBS7435. Condition: Glycerol. Genes regulated, sign not stated (1):
PAS_chr4_0540

RT-PCR - wt vs TF overexpression (indirect evidence; PMID 33725138). Strain P. pastoris CBS7435. Condition: Ethanol as carbon source. Genes regulated, sign not stated (1):
PAS_chr4_0540

Systematic name: PAS_chr1-4_0526
Product: Regulatory protein MIG1
